SNRK
Organism: Homo sapiens
Identifier: Q9NRH2
Protein name: SNF-related serine/threonine-protein kinase

Regulation collected from pathway and interaction resources:
- STK11 (Serine/threonine-protein kinase STK11) activates SNRK [HPRD, HPRD-phos, Kinexus, PhosphoNetworks, PhosphoPoint, PhosphoSite, RLIMS-P, SIGNOR, SPIKE, Wang, dbPTM, iPTMnet, phosphoELM; PMID 15733851]
- AR (Androgen receptor) regulates transcription of SNRK [HTRIdb; PMID 20610535]
- FOXP3 (Forkhead box protein P3) regulates transcription of SNRK [HTRIdb; PMID 20554955]
- Phosphorylation at Thr173 by STK11 [HPRD, KEA, PhosphoNetworks, PhosphoSite, RLIMS-P, SIGNOR, dbPTM, phosphoELM; PMID 15733851]

Intercellular roles and location: intracellular, receptor, transmembrane